Lipoprotein biosynthesis (signal peptide cleavage) in Ralstonia nicotianae (strain ATCC BAA-1114 / GMI1000) (Ralstonia solanacearum)

Class: Protein modification

Member: Lipoprotein signal peptidase, gene lspA (RSc2459), UniProt Q8XWL5, EC 3.4.23.36
  Release of signal peptides from bacterial membrane prolipoproteins. Hydrolyzes -Xaa-Yaa-Zaa-|-(S,diacylglyceryl)Cys-, in which Xaa is hydrophobic (preferably Leu), and Yaa (Ala or Ser) and Zaa (Gly or Ala) have small, neutral side chains.
  Location: Cell inner membrane; Multi-pass membrane protein
  Function: This protein specifically catalyzes the removal of signal peptides from prolipoproteins.
  Evidence for the pathway: by sequence model
